MNXR177848: cis,cis-delta9,27-3-oxo-C46:2-[acyl-carrier protein] synthase

Reaction: a cis,cis-delta7,25-C44:2-[acp] + Malonyl-acyl-carrierprotein- = a cis,cis-delta9,27-3-oxo-C46:2-[acp] + CO2 + Holo-ACP-Synthases
Not balanced or not checked.
Compounds:
- a cis,cis-delta7,25-C44:2-[acp] (MNXM11057; metacycM:cis-cis-D7-25-C44-2-ACPs), C58H107N3O9PS*2, charge -1, SMILES [*]N[C@@H](COP(=O)([O-])OCC(C)(C)[C@@H](O)C(=O)NCCC(=O)NCCSC(=O)CCCCC/C=C\CCCCCCCCCCCCCCCC/C=C\CCCCCCCCCCCCCCCCCC)C([*])=O
- Malonyl-acyl-carrierprotein- (MNXM731940; seedM:cpd11492)
- a cis,cis-delta9,27-3-oxo-C46:2-[acp] (MNXM11062; metacycM:cis-cis-D9-27-3-oxo-C46-2-ACPs), C60H109N3O10PS*2, charge -1, SMILES [*]N[C@@H](COP(=O)([O-])OCC(C)(C)[C@@H](O)C(=O)NCCC(=O)NCCSC(=O)CC(=O)CCCCC/C=C\CCCCCCCCCCCCCCCC/C=C\CCCCCCCCCCCCCCCCCC)C([*])=O
- CO2 (MNXM13; chebi:16526), CO2, charge 0, SMILES O=C=O
- Holo-ACP-Synthases (MNXM527166; seedM:cpd27255)
EC numbers: 2.3.1.179 (beta-ketoacyl-[acyl-carrier-protein] synthase II)

The same reaction in each source database:
- ModelSEED rxn26678 (cis,cis-delta9,27-3-oxo-C46:2-[acyl-carrier protein] synthase; RXN1G-557.c): Malonyl-acyl-carrierprotein- + a cis,cis-delta7,25-C44:2-[acp] = CO2 + Holo-ACP-Synthases + a cis,cis-delta9,27-3-oxo-C46:2-[acp]
